hsa-miR-6813-5p
Mus musculus, miRTarBase

Content: experimentally tested microRNA to target interactions; genes are those of the organism named

Weak evidence from HITS-CLIP聽, PMID 24038734 (1):
- Map1b (microtubule-associated protein 1B)
